SynGO synapse annotation of Rabgef1
Organism: Mus musculus
Type: Gene Ontology causal activity model
Rationale: Constitutively active Rab17(Q77L) is preferentially localised to dendrites of hippocampal neurons. RABGEF1 was identified as a GEF of Rab17 in a Y2H screen. Like Rab17(Q77L), overexpression of RABGEF1 increases localisation of Rab17 in dendrites (not axons). In comparison, the inactive RABGEF1 mutant (D313A) had no effect on redistribution of Rab17. Additionally, RABGEF1 also enhances localisation of Rab5A and Rab21 into dendrites and axons. RABGEF1, together with Rab5 and Rab17, regulates the development of axons and dendrites in hippocampal neurons.. Experimental description: Materials and Methods: "cDNAs encoding mouse Rabex-5 (aa 1-491), Rabex-5-C (aa 208-491), ALS2 (aa 1-1651), and ALS2-C (aa 1485-1651) were similarly produced by conventional PCR techniques (see Fig. 1D). A Rabex-5 mutant carrying an Asp-to-Ala mutation at amino acid positions 313 (D313A) and an ALS2 mutant (D1593A) were prepared by using conventional PCR techniques and mutagenic oligonucleotides as described previously."
Gene products: Rabgef1

Annotated activities:
1. activity of Rabgef1 [RNAi, cell-based assay, confocal microscopy, direct assay, immunodetection assay, knockout, over expression analysis: PMID 23430262]
   part of: dendritic transport (occurs in hippocampal formation) [PMID 23430262]